Transport, extracellular in Homo sapiens (part 5 of 20)
Subsystem of Recon3D flux-consistent model, a genome-scale metabolic model of Homo sapiens, version 3.01. It holds 2652 reactions and 291 genes.

- Sodium [extracellular space] + L-Alanine [extracellular space] + Trans-4-Hydroxy-L-Proline [cytosol] → Sodium [cytosol] + L-Alanine [cytosol] + Trans-4-Hydroxy-L-Proline [extracellular space]. Transport of Hydroxy-Proline, encoded by SLC1A4. PMID 14502423, 17475673. ASCT1 helps in absorption of hydroxy-proline by aiding in its exit from the enterocytes into the blood stream. The ASCT1 transport system operates as an obligatory amino acid exchanger, Na+ depedant manner. Alaine is the preeferred susbstrate.
- Trans-4-Hydroxy-L-Proline [extracellular space] ⇌ Trans-4-Hydroxy-L-Proline [mitochondrion]. Transport of Trans-4-Hydroxy-L-Proline, no gene assigned.
- L-Alanine [extracellular space] + L-Glutamine [cytosol] ⇌ L-Alanine [cytosol] + L-Glutamine [extracellular space]. L-Alanine/Glutamine Reversible Antiport, encoded by SLC3A2 and SLC7A10. PMID 10734121, 10863037, 14770310.
- L-Alanine [extracellular space] + Glycine [cytosol] ⇌ L-Alanine [cytosol] + Glycine [extracellular space]. L-Alanine/Glycine Reversible Antiport, encoded by SLC7A10 and SLC3A2. PMID 10734121, 10863037, 14770310.
- H+ [cytosol] + 2 Sodium [extracellular space] + L-Alanine [extracellular space] ⇌ H+ [extracellular space] + 2 Sodium [cytosol] + L-Alanine [cytosol]. Alanine Transport (Na, H Coupled), encoded by SLC38A5 or SLC38A3. PMID 10823827, 12845534. SAB based om PMID 10823827
- Sodium [extracellular space] + L-Alanine [cytosol] + L-Asparagine [extracellular space] → Sodium [cytosol] + L-Alanine [extracellular space] + L-Asparagine [cytosol]. L-Alanine/L-Asparagine Na-Dependent Exchange (Asn-L In), encoded by SLC1A5. PMID 14530974. SAB  see Kanai and Hediger 2004 (2003), PMID 14530974
- Sodium [extracellular space] + L-Alanine [extracellular space] + L-Asparagine [cytosol] → Sodium [cytosol] + L-Alanine [cytosol] + L-Asparagine [extracellular space]. L-Alanine/L-Asparagine Na-Dependent Exchange (Ala-L In), encoded by SLC1A5. PMID 14530974. SAB  see Kanai and Hediger 2004 (2003), PMID 14530974
- Sodium [extracellular space] + L-Alanine [cytosol] + L-Cysteine [extracellular space] → Sodium [cytosol] + L-Alanine [extracellular space] + L-Cysteine [cytosol]. L-Alanine/L-Cysteine Na-Dependent Exchange (Cys-L In), encoded by SLC1A4 or SLC1A5. PMID 14530974. SAB  see Kanai and Hediger 2004 (2003), PMID 14530974
- Sodium [extracellular space] + L-Alanine [extracellular space] + L-Cysteine [cytosol] → Sodium [cytosol] + L-Alanine [cytosol] + L-Cysteine [extracellular space]. L-Alanine/L-Cysteine Na-Dependent Exchange (Ala-L In), encoded by SLC1A4 or SLC1A5. PMID 14530974. SAB  see Kanai and Hediger 2004 (2003), PMID 14530974
- Sodium [extracellular space] + L-Alanine [cytosol] + L-Glutamine [extracellular space] → Sodium [cytosol] + L-Alanine [extracellular space] + L-Glutamine [cytosol]. L-Alanine/L-Glutamine Na-Dependent Exchange (Gln-L In), encoded by SLC1A5. PMID 14530974. SAB  see Kanai and Hediger 2004 (2003), PMID 14530974
- Sodium [extracellular space] + L-Alanine [extracellular space] + L-Glutamine [cytosol] → Sodium [cytosol] + L-Alanine [cytosol] + L-Glutamine [extracellular space]. L-Alanine/L-Glutamine Na-Dependent Exchange (Ala-L In), encoded by SLC1A5. PMID 14530974. SAB  see Kanai and Hediger 2004 (2003), PMID 14530974
- Sodium [extracellular space] + L-Alanine [cytosol] + L-Serine [extracellular space] → Sodium [cytosol] + L-Alanine [extracellular space] + L-Serine [cytosol]. L-Alanine/L-Serine Na-Dependent Exchange (Ser-L In), encoded by SLC1A4 or SLC1A5. PMID 14530974. SAB  see Kanai and Hediger 2004 (2003), PMID 14530974
- Sodium [extracellular space] + L-Alanine [extracellular space] + L-Serine [cytosol] → Sodium [cytosol] + L-Alanine [cytosol] + L-Serine [extracellular space]. L-Alanine/L-Serine Na-Dependent Exchange (Ala-L In), encoded by SLC1A4 or SLC1A5. PMID 14530974. SAB  see Kanai and Hediger 2004 (2003), PMID 14530974
- Sodium [extracellular space] + L-Alanine [cytosol] + L-Threonine [extracellular space] → Sodium [cytosol] + L-Alanine [extracellular space] + L-Threonine [cytosol]. L-Alanine/L-Threonine Na-Dependent Exchange (Thr-L In), encoded by SLC1A4 or SLC1A5. PMID 14530974. SAB  see Kanai and Hediger 2004 (2003), PMID 14530974
- Sodium [extracellular space] + L-Alanine [extracellular space] → Sodium [cytosol] + L-Alanine [cytosol]. Alanine-Sodium Symporter, encoded by SLC38A2 or SLC7A2 or SLC6A14 or SLC7A1 or SLC38A1 or SLC38A4 or SLC7A3 or (SLC6A19 and CLTRN) or (SLC6A19 and ACE2). PMID 10747860, 10891391, 10930503, 11325958, 11342143, 11414754, 11591158, 11891586, 12049641, 1348489, 14770310, 7534987, 8954799. tv Mendz pg. 201 Reversibility is unclear.
- L-Alanine [extracellular space] + L-Serine [cytosol] ⇌ L-Alanine [cytosol] + L-Serine [extracellular space]. Amino Acid-Polyamine-Organocation (Apc) Tcdb:2.A.3.8.1, encoded by SLC7A5. PMID 14770309, 14770310.
- L-Alanine [extracellular space] + L-Methionine [cytosol] ⇌ L-Alanine [cytosol] + L-Methionine [extracellular space]. Amino Acid-Polyamine-Organocation (Apc) Tcdb:2.A.3.8.1, encoded by SLC7A5. PMID 14770309, 14770310.
- L-Alanine [extracellular space] + L-Tryptophan [cytosol] ⇌ L-Alanine [cytosol] + L-Tryptophan [extracellular space]. Amino Acid-Polyamine-Organocation (Apc) Tcdb:2.A.3.8.1, encoded by SLC7A5. PMID 14770309, 14770310.
- L-Alanine [extracellular space] + L-Phenylalanine [cytosol] ⇌ L-Alanine [cytosol] + L-Phenylalanine [extracellular space]. Amino Acid-Polyamine-Organocation (Apc) Tcdb:2.A.3.8.1, encoded by SLC7A5. PMID 14770309, 14770310.
- L-Alanine [extracellular space] + L-Tyrosine [cytosol] ⇌ L-Alanine [cytosol] + L-Tyrosine [extracellular space]. Amino Acid-Polyamine-Organocation (Apc) Tcdb:2.A.3.8.1, encoded by SLC7A5. PMID 14770309, 14770310.
- L-Alanine [extracellular space] + L-Cysteine [cytosol] ⇌ L-Alanine [cytosol] + L-Cysteine [extracellular space]. Amino Acid-Polyamine-Organocation (Apc) Tcdb:2.A.3.8.1, encoded by SLC7A5. PMID 14770309, 14770310.
- L-Alanine [extracellular space] + L-Leucine [cytosol] ⇌ L-Alanine [cytosol] + L-Leucine [extracellular space]. Amino Acid-Polyamine-Organocation (Apc) Tcdb:2.A.3.8.1, encoded by SLC7A5. PMID 14770309, 14770310.
- L-Alanine [extracellular space] + L-Proline [cytosol] ⇌ L-Alanine [cytosol] + L-Proline [extracellular space]. Amino Acid-Polyamine-Organocation (Apc) Tcdb:2.A.3.8.1, encoded by SLC7A5. PMID 14770309, 14770310.
- L-Alanine [extracellular space] + L-Asparagine [cytosol] ⇌ L-Alanine [cytosol] + L-Asparagine [extracellular space]. Amino Acid-Polyamine-Organocation (Apc) Tcdb:2.A.3.8.1, encoded by SLC7A5. PMID 14770309, 14770310.
- L-Alanine [extracellular space] + L-Valine [cytosol] ⇌ L-Alanine [cytosol] + L-Valine [extracellular space]. Amino Acid-Polyamine-Organocation (Apc) Tcdb:2.A.3.8.1, encoded by SLC7A5. PMID 14770309, 14770310.
- L-Alanine [extracellular space] + L-Threonine [cytosol] ⇌ L-Alanine [cytosol] + L-Threonine [extracellular space]. Amino Acid-Polyamine-Organocation (Apc) Tcdb:2.A.3.8.1, encoded by SLC7A5. PMID 14770309, 14770310.
- L-Alanine [extracellular space] + L-Homoserine [cytosol] ⇌ L-Alanine [cytosol] + L-Homoserine [extracellular space]. Amino Acid-Polyamine-Organocation (Apc) Tcdb:2.A.3.8.1, encoded by SLC7A5. PMID 14770309, 14770310.
- L-Alanine [extracellular space] + L-Isoleucine [cytosol] ⇌ L-Alanine [cytosol] + L-Isoleucine [extracellular space]. Amino Acid-Polyamine-Organocation (Apc) Tcdb:2.A.3.8.1, encoded by SLC7A5. PMID 14770309, 14770310.
- Sodium [extracellular space] + L-Alanine [cytosol] + Glycine [extracellular space] → Sodium [cytosol] + L-Alanine [extracellular space] + Glycine [cytosol]. Y+Lat2 Utilized Transport, encoded by SLC7A6. PMID 14770309, 14770310.
- Sodium [extracellular space] + L-Alanine [extracellular space] + L-Threonine [cytosol] → Sodium [cytosol] + L-Alanine [cytosol] + L-Threonine [extracellular space]. L-Alanine/L-Threonine Na-Dependent Exchange (Ala-L In), encoded by SLC1A4 or SLC1A5. PMID 14530974. SAB  see Kanai and Hediger 2004 (2003), PMID 14530974
- Sodium [extracellular space] + L-Alanine [cytosol] + L-Methionine [extracellular space] → Sodium [cytosol] + L-Alanine [extracellular space] + L-Methionine [cytosol]. Y+Lat2 Utilized Transport, encoded by SLC7A6. PMID 14770309, 14770310.
- Sodium [extracellular space] + L-Alanine [extracellular space] + Glycine [cytosol] → Sodium [cytosol] + L-Alanine [cytosol] + Glycine [extracellular space]. Y+Lat2 Utilized Transport, encoded by SLC7A6. PMID 14770309, 14770310.
- Sodium [extracellular space] + L-Alanine [cytosol] + L-Tryptophan [extracellular space] → Sodium [cytosol] + L-Alanine [extracellular space] + L-Tryptophan [cytosol]. Y+Lat2 Utilized Transport, encoded by SLC7A6. PMID 14770309, 14770310.
- Sodium [extracellular space] + L-Alanine [extracellular space] + L-Methionine [cytosol] → Sodium [cytosol] + L-Alanine [cytosol] + L-Methionine [extracellular space]. Y+Lat2 Utilized Transport, encoded by SLC7A6. PMID 14770309, 14770310.
- Sodium [extracellular space] + L-Alanine [cytosol] + L-Phenylalanine [extracellular space] → Sodium [cytosol] + L-Alanine [extracellular space] + L-Phenylalanine [cytosol]. Y+Lat2 Utilized Transport, encoded by SLC7A6. PMID 14770309, 14770310.
- Sodium [extracellular space] + L-Alanine [extracellular space] + L-Tryptophan [cytosol] → Sodium [cytosol] + L-Alanine [cytosol] + L-Tryptophan [extracellular space]. Y+Lat2 Utilized Transport, encoded by SLC7A6. PMID 14770309, 14770310.
- Sodium [extracellular space] + L-Alanine [cytosol] + L-Tyrosine [extracellular space] → Sodium [cytosol] + L-Alanine [extracellular space] + L-Tyrosine [cytosol]. Y+Lat2 Utilized Transport, encoded by SLC7A6. PMID 14770309, 14770310.
- Sodium [extracellular space] + L-Alanine [extracellular space] + L-Phenylalanine [cytosol] → Sodium [cytosol] + L-Alanine [cytosol] + L-Phenylalanine [extracellular space]. Y+Lat2 Utilized Transport, encoded by SLC7A6. PMID 14770309, 14770310.
- Sodium [extracellular space] + L-Alanine [cytosol] + L-Leucine [extracellular space] → Sodium [cytosol] + L-Alanine [extracellular space] + L-Leucine [cytosol]. Y+Lat2 Utilized Transport, encoded by SLC7A6. PMID 14770309, 14770310.
- Sodium [extracellular space] + L-Alanine [extracellular space] + L-Tyrosine [cytosol] → Sodium [cytosol] + L-Alanine [cytosol] + L-Tyrosine [extracellular space]. Y+Lat2 Utilized Transport, encoded by SLC7A6. PMID 14770309, 14770310.
- Sodium [extracellular space] + L-Alanine [cytosol] + L-Proline [extracellular space] → Sodium [cytosol] + L-Alanine [extracellular space] + L-Proline [cytosol]. Y+Lat2 Utilized Transport, encoded by SLC7A6. PMID 14770309, 14770310.
- Sodium [extracellular space] + L-Alanine [extracellular space] + L-Leucine [cytosol] → Sodium [cytosol] + L-Alanine [cytosol] + L-Leucine [extracellular space]. Y+Lat2 Utilized Transport, encoded by SLC7A6. PMID 14770309, 14770310.
- Sodium [extracellular space] + L-Alanine [cytosol] + L-Valine [extracellular space] → Sodium [cytosol] + L-Alanine [extracellular space] + L-Valine [cytosol]. Y+Lat2 Utilized Transport, encoded by SLC7A6. PMID 14770309, 14770310.
- Sodium [extracellular space] + L-Alanine [extracellular space] + L-Proline [cytosol] → Sodium [cytosol] + L-Alanine [cytosol] + L-Proline [extracellular space]. Y+Lat2 Utilized Transport, encoded by SLC7A6. PMID 14770309, 14770310.
- Sodium [extracellular space] + L-Alanine [cytosol] + L-Homoserine [extracellular space] → Sodium [cytosol] + L-Alanine [extracellular space] + L-Homoserine [cytosol]. Y+Lat2 Utilized Transport, encoded by SLC7A6. PMID 14770309, 14770310.
- Sodium [extracellular space] + L-Alanine [extracellular space] + L-Valine [cytosol] → Sodium [cytosol] + L-Alanine [cytosol] + L-Valine [extracellular space]. Y+Lat2 Utilized Transport, encoded by SLC7A6. PMID 14770309, 14770310.
- Sodium [extracellular space] + L-Alanine [cytosol] + L-Isoleucine [extracellular space] → Sodium [cytosol] + L-Alanine [extracellular space] + L-Isoleucine [cytosol]. Y+Lat2 Utilized Transport, encoded by SLC7A6. PMID 14770309, 14770310.
- Sodium [extracellular space] + L-Alanine [extracellular space] + L-Homoserine [cytosol] → Sodium [cytosol] + L-Alanine [cytosol] + L-Homoserine [extracellular space]. Y+Lat2 Utilized Transport, encoded by SLC7A6. PMID 14770309, 14770310.
- L-Alanine [cytosol] + L-Lysine [extracellular space] → L-Alanine [extracellular space] + L-Lysine [cytosol]. Amino Acid-Polyamine-Organocation (Apc) Tcdb:2.A.3.8.15, encoded by SLC7A9. PMID 14770309, 14770310.
- Sodium [extracellular space] + L-Alanine [extracellular space] + L-Isoleucine [cytosol] → Sodium [cytosol] + L-Alanine [cytosol] + L-Isoleucine [extracellular space]. Y+Lat2 Utilized Transport, encoded by SLC7A6. PMID 14770309, 14770310.
- L-Alanine [cytosol] + L-Arginine [extracellular space] → L-Alanine [extracellular space] + L-Arginine [cytosol]. Amino Acid-Polyamine-Organocation (Apc) Tcdb:2.A.3.8.15, encoded by SLC7A9. PMID 14770309, 14770310.
- Sodium [extracellular space] + L-Alanine [extracellular space] + L-Lysine [cytosol] → Sodium [cytosol] + L-Alanine [cytosol] + L-Lysine [extracellular space]. Y+Lat2 Utilized Transport, encoded by SLC7A6. PMID 14770309, 14770310.
- L-Alanine [cytosol] + L-Histidine [extracellular space] → L-Alanine [extracellular space] + L-Histidine [cytosol]. Amino Acid-Polyamine-Organocation (Apc) Tcdb:2.A.3.8.15, encoded by SLC7A9. PMID 14770309, 14770310.
- Sodium [extracellular space] + L-Alanine [extracellular space] + L-Arginine [cytosol] → Sodium [cytosol] + L-Alanine [cytosol] + L-Arginine [extracellular space]. Y+Lat2 Utilized Transport, encoded by SLC7A6. PMID 14770309, 14770310.
- L-Alanine [cytosol] + L-Citrulline [extracellular space] → L-Alanine [extracellular space] + L-Citrulline [cytosol]. Amino Acid-Polyamine-Organocation (Apc) Tcdb:2.A.3.8.15, encoded by SLC7A9. PMID 14770309, 14770310.
- Sodium [extracellular space] + Ornithine [cytosol] + L-Alanine [extracellular space] → Sodium [cytosol] + L-Alanine [cytosol] + Ornithine [extracellular space]. Y+Lat2 Utilized Transport, encoded by SLC7A6. PMID 14770309, 14770310.
- H2O + D-Alanyl-D-Alanine ⇌ 2 L-Alanine in the cytosol. Hydrolysis of Alanylalanine, encoded by CNDP1 or CNDP2. PMID 6993048, 4919261, 20178671, 12473676. Dipeptides and tripeptides enter the brush border of the intestinal mucosal cells, where they are hydrolyzed to free amino acids, which are then transported into hepatic portal vein. Peptides entering by transcellular or paracellular mechanisms elicit allergic reactions to food (Robert K. Murray, David A. Bender, Kathleen M. Botham, Peter J. kennelly, Victor W. Rodwell, P. Anthony Weil (2009) 28th edition, Harpers illustrated biochemistry,Mc Graw Hill, page 462). formation and hydrolysis of diglycine is a reversible process (David L. Nelson, Michael M. Cox, Lehniniger principles of biochemistr
- L-Alanine [cytosol] + L-Cystine [extracellular space] → L-Alanine [extracellular space] + L-Cystine [cytosol]. Transport of L-Cystine in Exchange of L-Alanine by B0, +At Transporter, encoded by SLC7A9 and SLC3A1. PMID 10958334, 19184091, 18195088, 11546643. sodium independant antiport transport system, exchanges di-basic amino acids into the cells and neutral amino acids out of the cell. Located on the apical surfaces of transporting epithelia. Cellular localization being small intestine, kidney (proximal tubule), lung, placenta, brain and thymus. Requires the heterodimerization with rBAT glycoprotein. (PMID: 10958334).
- Sodium [extracellular space] + L-Alanine [extracellular space] + L-Histidine [cytosol] → Sodium [cytosol] + L-Alanine [cytosol] + L-Histidine [extracellular space]. Y+Lat2 Utilized Transport, encoded by SLC7A6. PMID 14770309, 14770310.
- L-Alanine [cytosol] + Ornithine [extracellular space] → Ornithine [cytosol] + L-Alanine [extracellular space]. Antiport of L-Ornithine and L-Alanine by B0, +At Transporter, encoded by SLC7A9 and SLC3A1. PMID 10958334, 19184091, 18195088, 11546643. sodium independant antiport transport system, exchanges di-basic amino acids into the cells and neutral amino acids out of the cell. Located on the apical surfaces of transporting epithelia. Cellular localization being small intestine, kidney (proximal tubule), lung, placenta, brain and thymus. Requires the heterodimerization with rBAT glycoprotein. (PMID: 10958334).
- Sodium [extracellular space] + L-Alanine [extracellular space] + L-Citrulline [cytosol] → Sodium [cytosol] + L-Alanine [cytosol] + L-Citrulline [extracellular space]. Y+Lat2 Utilized Transport, encoded by SLC7A6. PMID 14770309, 14770310.
- L-Alanine [extracellular space] ⇌ L-Alanine [cytosol]. Transport of Alanine via Pat4, encoded by SLC36A4.
- H+ [extracellular space] + L-Alanine [extracellular space] ⇌ H+ [cytosol] + L-Alanine [cytosol]. L-Alanine Reversible Transport via Proton Symport, encoded by SLC36A2 or SLC36A1. PMID 11390972, 11959859.
- L-Citrulline [cytosol] ⇌ L-Citrulline [extracellular space]. Amino Acid-Polyamine-Organocation (Apc) Tcdb:2.A.3.3.2, encoded by SLC7A2. PMID 10049700, 10072483, 10391915, 10574970, 11004451, 11311135, 11389679, 11557028, 11564694, 11742812, 11827462, 12117417, 12824232, 12883891, 14574404, 14770310, 15465786, 16082501, 16288981, 17466261, 1904693, 4424190, 6432599, 7690540, 7718542, 9751058, 9759917, 9868191.
- L-Citrulline [cytosol] + Ornithine [extracellular space] ⇌ Ornithine [cytosol] + L-Citrulline [extracellular space]. Amino Acid-Polyamine-Organocation (Apc) Tcdb:2.A.3.8.15, encoded by SLC7A9. PMID 14770309, 14770310.
- L-Lysine [extracellular space] + L-Citrulline [cytosol] ⇌ L-Lysine [cytosol] + L-Citrulline [extracellular space]. Y+Lat2 Utilized Transport, encoded by SLC7A6. PMID 14770309, 14770310.
- L-Arginine [extracellular space] + L-Citrulline [cytosol] ⇌ L-Arginine [cytosol] + L-Citrulline [extracellular space]. Y+Lat2 Utilized Transport, encoded by SLC7A6. PMID 14770309, 14770310.
- L-Arginine [extracellular space] + L-Histidine [cytosol] ⇌ L-Arginine [cytosol] + L-Histidine [extracellular space]. Y+Lat2 Utilized Transport, encoded by SLC7A6. PMID 14770309, 14770310.
- Sodium [extracellular space] + Glycine [extracellular space] + L-Arginine [cytosol] → Sodium [cytosol] + Glycine [cytosol] + L-Arginine [extracellular space]. Y+Lat2 Utilized Transport, encoded by SLC7A6. PMID 14770309, 14770310.
- L-Lysine [cytosol] + L-Arginine [extracellular space] → L-Lysine [extracellular space] + L-Arginine [cytosol]. Arginine/Lysine Exchanger (Arg In), encoded by SLC7A6 and SLC3A2. PMID 14770310. SAB  see PMID 14770310
- Sodium [extracellular space] + L-Glutamine [extracellular space] + L-Arginine [cytosol] → Sodium [cytosol] + L-Glutamine [cytosol] + L-Arginine [extracellular space]. Y+Lat2 Utilized Transport, encoded by SLC7A6. PMID 14770309, 14770310.
- Sodium [extracellular space] + L-Arginine [extracellular space] → Sodium [cytosol] + L-Arginine [cytosol]. L-Arginine Transport in via Sodium Symport, encoded by SLC6A14. PMID 11133652, 12719981.
- Sodium [extracellular space] + L-Serine [extracellular space] + L-Arginine [cytosol] → Sodium [cytosol] + L-Serine [cytosol] + L-Arginine [extracellular space]. Y+Lat2 Utilized Transport, encoded by SLC7A6. PMID 14770309, 14770310.
- Glycine [cytosol] + L-Arginine [extracellular space] → Glycine [extracellular space] + L-Arginine [cytosol]. Amino Acid-Polyamine-Organocation (Apc) Tcdb:2.A.3.8.15, encoded by SLC7A9. PMID 14770309, 14770310.
- Sodium [extracellular space] + L-Arginine [cytosol] + L-Methionine [extracellular space] → Sodium [cytosol] + L-Arginine [extracellular space] + L-Methionine [cytosol]. Y+Lat2 Utilized Transport, encoded by SLC7A6. PMID 14770309, 14770310.
- L-Glutamine [cytosol] + L-Arginine [extracellular space] → L-Glutamine [extracellular space] + L-Arginine [cytosol]. Amino Acid-Polyamine-Organocation (Apc) Tcdb:2.A.3.8.15, encoded by SLC7A9. PMID 14770309, 14770310.
- Sodium [extracellular space] + L-Arginine [cytosol] + L-Tryptophan [extracellular space] → Sodium [cytosol] + L-Arginine [extracellular space] + L-Tryptophan [cytosol]. Y+Lat2 Utilized Transport, encoded by SLC7A6. PMID 14770309, 14770310.
- L-Serine [cytosol] + L-Arginine [extracellular space] → L-Serine [extracellular space] + L-Arginine [cytosol]. Amino Acid-Polyamine-Organocation (Apc) Tcdb:2.A.3.8.15, encoded by SLC7A9. PMID 14770309, 14770310.
- Sodium [extracellular space] + L-Arginine [cytosol] + L-Phenylalanine [extracellular space] → Sodium [cytosol] + L-Arginine [extracellular space] + L-Phenylalanine [cytosol]. Y+Lat2 Utilized Transport, encoded by SLC7A6. PMID 14770309, 14770310.
- L-Arginine [extracellular space] + L-Methionine [cytosol] → L-Arginine [cytosol] + L-Methionine [extracellular space]. Amino Acid-Polyamine-Organocation (Apc) Tcdb:2.A.3.8.15, encoded by SLC7A9. PMID 14770309, 14770310.
- Sodium [extracellular space] + L-Arginine [cytosol] + L-Tyrosine [extracellular space] → Sodium [cytosol] + L-Arginine [extracellular space] + L-Tyrosine [cytosol]. Y+Lat2 Utilized Transport, encoded by SLC7A6. PMID 14770309, 14770310.
- L-Arginine [extracellular space] + L-Tryptophan [cytosol] → L-Arginine [cytosol] + L-Tryptophan [extracellular space]. Amino Acid-Polyamine-Organocation (Apc) Tcdb:2.A.3.8.15, encoded by SLC7A9. PMID 14770309, 14770310.
- Sodium [extracellular space] + L-Cysteine [extracellular space] + L-Arginine [cytosol] → Sodium [cytosol] + L-Cysteine [cytosol] + L-Arginine [extracellular space]. Y+Lat2 Utilized Transport, encoded by SLC7A6. PMID 14770309, 14770310.
- L-Arginine [extracellular space] + L-Phenylalanine [cytosol] → L-Arginine [cytosol] + L-Phenylalanine [extracellular space]. Amino Acid-Polyamine-Organocation (Apc) Tcdb:2.A.3.8.15, encoded by SLC7A9. PMID 14770309, 14770310.
- Sodium [extracellular space] + L-Arginine [cytosol] + L-Leucine [extracellular space] → Sodium [cytosol] + L-Arginine [extracellular space] + L-Leucine [cytosol]. Y+Lat2 Utilized Transport, encoded by SLC7A6. PMID 14770309, 14770310.
- L-Arginine [extracellular space] + L-Tyrosine [cytosol] → L-Arginine [cytosol] + L-Tyrosine [extracellular space]. Amino Acid-Polyamine-Organocation (Apc) Tcdb:2.A.3.8.15, encoded by SLC7A9. PMID 14770309, 14770310.
- Sodium [extracellular space] + L-Arginine [cytosol] + L-Proline [extracellular space] → Sodium [cytosol] + L-Arginine [extracellular space] + L-Proline [cytosol]. Y+Lat2 Utilized Transport, encoded by SLC7A6. PMID 14770309, 14770310.
- L-Cysteine [cytosol] + L-Arginine [extracellular space] → L-Cysteine [extracellular space] + L-Arginine [cytosol]. Amino Acid-Polyamine-Organocation (Apc) Tcdb:2.A.3.8.15, encoded by SLC7A9. PMID 14770309, 14770310.
- Sodium [extracellular space] + L-Asparagine [extracellular space] + L-Arginine [cytosol] → Sodium [cytosol] + L-Asparagine [cytosol] + L-Arginine [extracellular space]. Y+Lat2 Utilized Transport, encoded by SLC7A6. PMID 14770309, 14770310.
- L-Arginine [extracellular space] + L-Leucine [cytosol] → L-Arginine [cytosol] + L-Leucine [extracellular space]. Amino Acid-Polyamine-Organocation (Apc) Tcdb:2.A.3.8.15, encoded by SLC7A9. PMID 14770309, 14770310.
- Sodium [extracellular space] + L-Arginine [cytosol] + L-Valine [extracellular space] → Sodium [cytosol] + L-Arginine [extracellular space] + L-Valine [cytosol]. Y+Lat2 Utilized Transport, encoded by SLC7A6. PMID 14770309, 14770310.
- L-Arginine [extracellular space] + L-Proline [cytosol] → L-Arginine [cytosol] + L-Proline [extracellular space]. Amino Acid-Polyamine-Organocation (Apc) Tcdb:2.A.3.8.15, encoded by SLC7A9. PMID 14770309, 14770310.
- Sodium [extracellular space] + L-Threonine [extracellular space] + L-Arginine [cytosol] → Sodium [cytosol] + L-Threonine [cytosol] + L-Arginine [extracellular space]. Y+Lat2 Utilized Transport, encoded by SLC7A6. PMID 14770309, 14770310.
- L-Asparagine [cytosol] + L-Arginine [extracellular space] → L-Asparagine [extracellular space] + L-Arginine [cytosol]. Amino Acid-Polyamine-Organocation (Apc) Tcdb:2.A.3.8.15, encoded by SLC7A9. PMID 14770309, 14770310.
- Sodium [extracellular space] + L-Arginine [cytosol] + L-Homoserine [extracellular space] → Sodium [cytosol] + L-Arginine [extracellular space] + L-Homoserine [cytosol]. Y+Lat2 Utilized Transport, encoded by SLC7A6. PMID 14770309, 14770310.
- L-Arginine [extracellular space] + L-Valine [cytosol] → L-Arginine [cytosol] + L-Valine [extracellular space]. Amino Acid-Polyamine-Organocation (Apc) Tcdb:2.A.3.8.15, encoded by SLC7A9. PMID 14770309, 14770310.
- Sodium [extracellular space] + L-Arginine [cytosol] + L-Isoleucine [extracellular space] → Sodium [cytosol] + L-Arginine [extracellular space] + L-Isoleucine [cytosol]. Y+Lat2 Utilized Transport, encoded by SLC7A6. PMID 14770309, 14770310.
- L-Threonine [cytosol] + L-Arginine [extracellular space] → L-Threonine [extracellular space] + L-Arginine [cytosol]. Amino Acid-Polyamine-Organocation (Apc) Tcdb:2.A.3.8.15, encoded by SLC7A9. PMID 14770309, 14770310.
- H+ [extracellular space] + L-Alanine [extracellular space] + L-Arginine [cytosol] → H+ [cytosol] + L-Alanine [cytosol] + L-Arginine [extracellular space]. Transport of Alanine by Y+Lat1 Or Y+Lat2 with Symporter of H, encoded by (SLC3A2 and SLC7A6) or (SLC7A7 and SLC3A2). PMID 11546643, 18195088. y+LAT1 and y+LAT2 transporters requires CD98 for sequesterization to the plasma membrane. Acts as an amino acid exchanger, with influx of neutral aminoa acids and efflux of cationic amino acid, requires Na+ for optimal activity. Can also operate with H+ in absence of Na+ (PMID: 11546643).
- L-Arginine [extracellular space] + L-Homoserine [cytosol] → L-Arginine [cytosol] + L-Homoserine [extracellular space]. Amino Acid-Polyamine-Organocation (Apc) Tcdb:2.A.3.8.15, encoded by SLC7A9. PMID 14770309, 14770310.
- H+ [extracellular space] + L-Glutamine [extracellular space] + L-Arginine [cytosol] → H+ [cytosol] + L-Glutamine [cytosol] + L-Arginine [extracellular space]. Transport of Glutamine by Y+Lat1 Or Y+Lat2 with Symporter of H, encoded by (SLC3A2 and SLC7A6) or (SLC7A7 and SLC3A2). PMID 11546643, 18195088. y+LAT1 and y+LAT2 transporters requires CD98 for sequesterization to the plasma membrane. Acts as an amino acid exchanger, with influx of neutral aminoa acids and efflux of cationic amino acid, requires Na+ for optimal activity. Can also operate with H+ in absence of Na+ (PMID: 11546643).
- L-Arginine [extracellular space] + L-Isoleucine [cytosol] → L-Arginine [cytosol] + L-Isoleucine [extracellular space]. Amino Acid-Polyamine-Organocation (Apc) Tcdb:2.A.3.8.15, encoded by SLC7A9. PMID 14770309, 14770310.
- Sodium [extracellular space] + L-Arginine [cytosol] + L-Histidine [extracellular space] → Sodium [cytosol] + L-Arginine [extracellular space] + L-Histidine [cytosol]. Transport of L-Histidine by Y+Lat1 Or Y+Lat2 Transporters, encoded by (SLC3A2 and SLC7A6) or (SLC7A7 and SLC3A2). PMID 11546643, 18195088. y+LAT1 and y+LAT2 transporters requires CD98 for sequesterization to the plasma membrane. Acts as an amino acid exchanger, with influx of neutral aminoa acids and efflux of cationic amino acid, requires Na+ for optimal activity. Can also operate with H+ in absence of Na+ (PMID: 11546643).
- 2 Sodium [extracellular space] + L-Arginine [extracellular space] + Chloride [extracellular space] → 2 Sodium [cytosol] + L-Arginine [cytosol] + Chloride [cytosol]. Transport of L-Arginine by Atb0 Transporter, encoded by SLC6A14. PMID 18195088. ATB0 is both sodium and chloride coupled, with reaction stoichiometry 2Na+:1cl:1amino acid. The transporter is localted in the intestine, has a broad substrate specificity (both neutral and cationic amino acids), but is not involved in the transport of aspartate, glutamate and proline (PMID:18195088).
- H+ [extracellular space] + L-Arginine [cytosol] + L-Histidine [extracellular space] → H+ [cytosol] + L-Arginine [extracellular space] + L-Histidine [cytosol]. Transport of Histidine by Y+Lat1 Or Y+Lat2 with Symporter of H, encoded by (SLC3A2 and SLC7A6) or (SLC7A7 and SLC3A2). PMID 11546643, 18195088. y+LAT1 and y+LAT2 transporters requires CD98 for sequesterization to the plasma membrane. Acts as an amino acid exchanger, with influx of neutral aminoa acids and efflux of cationic amino acid, requires Na+ for optimal activity. Can also operate with H+ in absence of Na+ (PMID: 11546643).
- Sodium [extracellular space] + L-Arginine [extracellular space] + Chloride [extracellular space] → Sodium [cytosol] + L-Arginine [cytosol] + Chloride [cytosol]. Arginine Transport by B0At3, encoded by SLC6A18 and CLTRN.
- H+ [extracellular space] + L-Arginine [cytosol] + L-Leucine [extracellular space] → H+ [cytosol] + L-Arginine [extracellular space] + L-Leucine [cytosol]. Transport of Leucine by Y+Lat1 Or Y+Lat2 with Symporter of H, encoded by (SLC3A2 and SLC7A6) or (SLC7A7 and SLC3A2). PMID 11546643, 18195088. y+LAT1 and y+LAT2 transporters requires CD98 for sequesterization to the plasma membrane. Acts as an amino acid exchanger, with influx of neutral aminoa acids and efflux of cationic amino acid, requires Na+ for optimal activity. Can also operate with H+ in absence of Na+ (PMID: 11546643).
- L-Arginine [extracellular space] ⇌ L-Arginine [cytosol]. L-Arginine Transport via Diffusion, encoded by SLC7A1 or SLC7A2 or SLC7A3. PMID 21749716. taken from RBC model
- H+ [extracellular space] + L-Arginine [cytosol] + L-Methionine [extracellular space] → H+ [cytosol] + L-Arginine [extracellular space] + L-Methionine [cytosol]. Transport of Methionine by Y+Lat1 Or Y+Lat2 with Symporter of H, encoded by (SLC3A2 and SLC7A6) or (SLC7A7 and SLC3A2). PMID 11546643, 18195088. y+LAT1 and y+LAT2 transporters requires CD98 for sequesterization to the plasma membrane. Acts as an amino acid exchanger, with influx of neutral aminoa acids and efflux of cationic amino acid, requires Na+ for optimal activity. Can also operate with H+ in absence of Na+ (PMID: 11546643).
- Ornithine [cytosol] + L-Arginine [extracellular space] ⇌ L-Arginine [cytosol] + Ornithine [extracellular space]. Y+Lat2 Utilized Transport, encoded by SLC7A6. PMID 14770309, 14770310.
- H+ [extracellular space] + L-Arginine [cytosol] + L-Phenylalanine [extracellular space] → H+ [cytosol] + L-Arginine [extracellular space] + L-Phenylalanine [cytosol]. Transport of Phenylalanine by Y+Lat1 Or Y+Lat2 with Symport of H, encoded by (SLC3A2 and SLC7A6) or (SLC7A7 and SLC3A2). PMID 11546643, 18195088. y+LAT1 and y+LAT2 transporters requires CD98 for sequesterization to the plasma membrane. Acts as an amino acid exchanger, with influx of neutral aminoa acids and efflux of cationic amino acid, requires Na+ for optimal activity. Can also operate with H+ in absence of Na+ (PMID: 11546643).
- L-Arginine [extracellular space] + Putrescine [cytosol] → L-Arginine [cytosol] + Putrescine [extracellular space]. Putrescine Export via Putrescine/Arginine Exchanger (EC 3.6.3.44), encoded by SLC3A2 and SLC7A7. diamine/arginine exporter in colon cells (demonstrated for putrescine, probable mechanism = putrescine/arginine antiport)
- Putrescine [extracellular space] ⇌ Putrescine [cytosol]. Diffusion of Putriscine into the Endothelial Cells, no gene assigned. PMID 9505881, 11564949. putriscine uptake by the cells via passive diffusion, reported to be more rapid at the basolateral side.
- L-Arginine [extracellular space] + N(1)-Acetylspermidine [cytosol] → L-Arginine [cytosol] + N(1)-Acetylspermidine [extracellular space]. Transport by Y+Lat-2 into Extracellular Space, encoded by SLC7A6 and SLC3A2. PMID 18660501. Transport by DAX, which is a heterodimer composed of SLC3A2 and a y+ LAT light chain
- L-Phenylalanine [extracellular space] ⇌ L-Phenylalanine [cytosol]. Transport of L-Phenylalanine  via Diffusion, encoded by SLC16A10 or SLC43A2 or SLC43A1. PMID 11827462, 14624363, 15659399.
- Glycine [extracellular space] + L-Phenylalanine [cytosol] ⇌ Glycine [cytosol] + L-Phenylalanine [extracellular space]. Amino Acid-Polyamine-Organocation (Apc) Tcdb:2.A.3.8.1, encoded by SLC7A5. PMID 14770309, 14770310.
- D-Alanine [extracellular space] + Glycine [cytosol] ⇌ D-Alanine [cytosol] + Glycine [extracellular space]. D-Alanine/Glycine Reversible Antiport, encoded by SLC7A10 and SLC3A2. PMID 10734121, 10863037, 14770310.
- D-Alanine [extracellular space] + L-Glutamine [cytosol] ⇌ D-Alanine [cytosol] + L-Glutamine [extracellular space]. L-Alanine/Glutamine Reversible Antiport, encoded by SLC7A10 and SLC3A2. PMID 10734121, 10863037, 14770310.
- H+ [extracellular space] + D-Alanine [extracellular space] ⇌ H+ [cytosol] + D-Alanine [cytosol]. D-Alanine Transport via Proton Symport, encoded by SLC36A1. PMID 11390972, 11959859.
- D-Alanine [cytosol] → D-Alanine [extracellular space]. Secretion of D-Alanine, no gene assigned. no specific transporter for exit of D-alanine could be found, so diffusion mechanism is assumed.
- L-Cysteine [extracellular space] + L-Glutamine [cytosol] ⇌ L-Cysteine [cytosol] + L-Glutamine [extracellular space]. L-Cysteine/L-Glutamine Reversible Exchanger, encoded by (SLC3A2 and SLC7A10) or (SLC7A5 and SLC3A2). PMID 10734121, 10863037, 14770310.
- Sodium [extracellular space] + L-Asparagine [extracellular space] + L-Cysteine [cytosol] → Sodium [cytosol] + L-Asparagine [cytosol] + L-Cysteine [extracellular space]. L-Cysteine/L-Asparagine Na-Dependent Exchange (Asn-L In), encoded by SLC1A5. PMID 14530974. SAB  see Kanai and Hediger 2004 (2003), PMID 14530974
- H+ [cytosol] + 2 Sodium [extracellular space] + L-Asparagine [extracellular space] ⇌ H+ [extracellular space] + 2 Sodium [cytosol] + L-Asparagine [cytosol]. Asparagine Transport (Na, H Coupled), encoded by SLC38A5 or SLC38A3. PMID 10823827, 12845534. SAB based om PMID 10823827
- Sodium [extracellular space] + L-Asparagine [cytosol] + L-Cysteine [extracellular space] → Sodium [cytosol] + L-Asparagine [extracellular space] + L-Cysteine [cytosol]. L-Cysteine/L-Asparagine Na-Dependent Exchange (Cys-L In), encoded by SLC1A5. PMID 14530974. SAB  see Kanai and Hediger 2004 (2003), PMID 14530974
- Sodium [extracellular space] + L-Asparagine [extracellular space] + L-Glutamine [cytosol] → Sodium [cytosol] + L-Asparagine [cytosol] + L-Glutamine [extracellular space]. L-Glutamine/L-Asparagine Na-Dependent Exchange (Asn-L In), encoded by SLC1A5. PMID 14530974. SAB  see Kanai and Hediger 2004 (2003), PMID 14530974
- Sodium [extracellular space] + L-Asparagine [cytosol] + L-Glutamine [extracellular space] → Sodium [cytosol] + L-Asparagine [extracellular space] + L-Glutamine [cytosol]. L-Glutamine/L-Asparagine Na-Dependent Exchange (Gln-L In), encoded by SLC1A5. PMID 14530974. SAB  see Kanai and Hediger 2004 (2003), PMID 14530974
- Sodium [extracellular space] + L-Asparagine [extracellular space] + L-Serine [cytosol] → Sodium [cytosol] + L-Asparagine [cytosol] + L-Serine [extracellular space]. L-Serine/L-Asparagine Na-Dependent Exchange (Asn-L In), encoded by SLC1A5. PMID 14530974. SAB  see Kanai and Hediger 2004 (2003), PMID 14530974
- Sodium [extracellular space] + L-Asparagine [cytosol] + L-Serine [extracellular space] → Sodium [cytosol] + L-Asparagine [extracellular space] + L-Serine [cytosol]. L-Serine/L-Asparagine Na-Dependent Exchange (Ser-L In), encoded by SLC1A5. PMID 14530974. SAB  see Kanai and Hediger 2004 (2003), PMID 14530974
- Sodium [extracellular space] + L-Asparagine [extracellular space] → Sodium [cytosol] + L-Asparagine [cytosol]. L-Asparagine Transport in via Sodium Symport, encoded by SLC38A1 or SLC6A14 or SLC38A2 or SLC38A4 or (SLC6A19 and CLTRN) or (SLC6A19 and ACE2). PMID 10747860, 10891391, 10930503, 11325958, 11342143, 11414754.
- Sodium [extracellular space] + L-Asparagine [cytosol] + L-Threonine [extracellular space] → Sodium [cytosol] + L-Asparagine [extracellular space] + L-Threonine [cytosol]. L-Threonine/L-Asparagine Na-Dependent Exchange (Thr-L In), encoded by SLC1A5. PMID 14530974. SAB  see Kanai and Hediger 2004 (2003), PMID 14530974
- Sodium [extracellular space] + L-Asparagine [extracellular space] + L-Threonine [cytosol] → Sodium [cytosol] + L-Asparagine [cytosol] + L-Threonine [extracellular space]. L-Threonine/L-Asparagine Na-Dependent Exchange (Asn-L In), encoded by SLC1A5. PMID 14530974. SAB  see Kanai and Hediger 2004 (2003), PMID 14530974
- L-Asparagine [cytosol] + Glycine [extracellular space] ⇌ L-Asparagine [extracellular space] + Glycine [cytosol]. Amino Acid-Polyamine-Organocation (Apc) Tcdb:2.A.3.8.1, encoded by SLC7A5. PMID 14770309, 14770310.
- L-Asparagine [cytosol] + L-Glutamine [extracellular space] ⇌ L-Asparagine [extracellular space] + L-Glutamine [cytosol]. Amino Acid-Polyamine-Organocation (Apc) Tcdb:2.A.3.8.1, encoded by SLC7A5. PMID 14770309, 14770310.
- L-Asparagine [cytosol] + L-Serine [extracellular space] ⇌ L-Asparagine [extracellular space] + L-Serine [cytosol]. Amino Acid-Polyamine-Organocation (Apc) Tcdb:2.A.3.8.1, encoded by SLC7A5. PMID 14770309, 14770310.
- L-Asparagine [cytosol] + L-Methionine [extracellular space] ⇌ L-Asparagine [extracellular space] + L-Methionine [cytosol]. Amino Acid-Polyamine-Organocation (Apc) Tcdb:2.A.3.8.1, encoded by SLC7A5. PMID 14770309, 14770310.